Regulatory mechanisms of selected modifications in PPARG
Functional Regulation of PPARs through Post-Translational Modifications. Reinhard Brunmeir, et al. Int J Mol Sci. 2018 Jun;19(6):1738. PMC6032173, F3

Regulatory mechanisms of selected modifications in PPARγ. (A) Activation of the MAPK pathway leads to the phosphorylation of serine 112 by p38/JNK or ERK1/2. S112ph decreases PPARγ activity, either through reducing its ligand binding affinity and co-activator binding, or by increasing Period circadian regulator 2 (PER2) binding, which leads to decreased recruitment to target genes. The adapter molecule Docking protein 1 (DOK1) modulates S112ph levels in response to nutritional inputs. S112ph is also targeted by CDK7 and CDK9. Phosphatases removing S112 phosphorylation from PPARγ are: Protein phosphatase 5 (PP5), Protein phosphatase Mg2+/Mn2+ dependent 1B (PPM1B), and Wild-type p53-induced phosphatase 1 (WIP1). (B) Obesity-induced MAPK signaling leads to serine 273 phosphorylation, which enhances binding of the Thyroid hormone receptor associated protein 3 (THRAP3), and repression of certain PPARγ target genes. Phosphorylation levels are modulated by CDK5, either directly by CDK5-medatied S273 phosphorylation, or indirectly via phosphorylation of Dual specificity mitogen-activated protein kinase kinase 2 (MEK2) and suppression of MAPK signaling. Compounds with or without PPAR agonist activity can be used to block S273ph. (C) Acetylation of lysines 268 and 293 has been shown to increase NCoR co-repressor binding, whereas NAD (Nicotinamide adenine dinucleotide)-dependent deacetylase sirtuin-1 (SIRT1)-mediated deacetylation of K293 favours PR domain containing 16 (PRDM16) binding and expression of thermogenic genes. Ligand binding enhances SIRT1-PPARγ interaction and K268/K293 deacetylation. AF1: activation function 1 domain; DBD: DNA-binding domain; LBD-AF2: ligand binding and activation function 2 domain; enzymes depositing PTMs are colored in green, enzymes removing PTMs are shown in red; green circle: PPARγ-ligand; yellow circle: phosphorylated serine; green triangle: acetylated lysine; black arrow: activation; green arrow: PTM deposition; red arrow: PTM removal; black T symbol: inhibition; dotted arrow: increased interaction/stimulation; dotted T symbol: decreased interaction/inhibition.

Possible Homo sapiens genes, matched automatically to the figure's text: DOK1, CDK5, SIRT1, PPM1B, CDK7, CDK9, PER2, THRAP3, PRDM16
